MNXR153783: 12-methyl-trans-tetra-dec-2-enoyl-ACP NAD oxidoreductase A-specific

Reaction: 12methedecACP c + NADP(+) = 12-methyl-trans-tetra-dec-2-enoyl-ACP + NADPH
Not balanced or not checked.
Compounds:
- 12methedecACP c (MNXM1091594; biggM:12methedec)
- NADP(+) (MNXM5; chebi:58349), C21H25N7O17P3, charge -3, SMILES NC(=O)C1=CC=C[N+]([C@@H]2O[C@H](COP(=O)([O-])OP(=O)([O-])OC[C@H]3O[C@@H](N4C=NC5=C4N=CN=C5N)[C@H](OP(=O)([O-])[O-])[C@@H]3O)[C@@H](O)[C@H]2O)=C1
- 12-methyl-trans-tetra-dec-2-enoyl-ACP (MNXM1091595; biggM:12methtetdec2)
- NADPH (MNXM738702; chebi:57783), C21H26N7O17P3, charge -4, SMILES NC(=O)C1=CN([C@@H]2O[C@H](COP(=O)([O-])OP(=O)([O-])OC[C@H]3O[C@@H](N4C=NC5=C4N=CN=C5N)[C@H](OP(=O)([O-])[O-])[C@@H]3O)[C@@H](O)[C@H]2O)C=CC1

The same reaction in each source database:
- BiGG 12TTACA (12-methyl-trans-tetra-dec-2-enoyl-ACP NAD oxidoreductase A-specific): Nicotinamide adenine dinucleotide phosphate + 12methedecACP c = H+ + Nicotinamide adenine dinucleotide phosphate - reduced + 12-methyl-trans-tetra-dec-2-enoyl-ACP
